Degs1 (Sphingolipid delta(4)-desaturase DES1, O09005), Mus musculus

Lipid metabolism enzyme curated in SwissLipids (SLP:000000167). Curated reactions: 1.

1. 1 Ceramide (d18:0) + 2 [ferrocytochrome b5] + 2 H+ + 1 O2 => 2 [ferricytochrome b5] + 2 H2O + 1 Ceramide (d18:1(4E)) (RHEA:46545)